Chorismate biosynthesis in Clostridium beijerinckii (strain ATCC 51743 / NCIMB 8052) (Clostridium acetobutylicum)

Class: Metabolic intermediate biosynthesis

Sub-pathway: chorismate from D-erythrose 4-phosphate and phosphoenolpyruvate
Step 2 of 7: 3-dehydroquinate synthase, gene aroB (Cbei_4576), UniProt A6M255, EC 4.2.3.4
  7-phospho-2-dehydro-3-deoxy-D-arabino-heptonate = 3-dehydroquinate + phosphate [RHEA:21968]
  Cofactors: Co(2+), Zn(2+), NAD(+)
  Location: Cytoplasm
  Function: Catalyzes the conversion of 3-deoxy-D-arabino-heptulosonate 7-phosphate (DAHP) to dehydroquinate (DHQ).
  Evidence for the pathway: by sequence model
Step 3 of 7: 3-dehydroquinate dehydratase, gene aroQ (Cbei_4570), UniProt A6M249, EC 4.2.1.10
  3-dehydroquinate = 3-dehydroshikimate + H2O [RHEA:21096]
  Function: Catalyzes a trans-dehydration via an enolate intermediate.
  Evidence for the pathway: by sequence model
Step 4 of 7: Shikimate dehydrogenase (NADP(+)), gene aroE (Cbei_4572), UniProt A6M251, EC 1.1.1.25
  shikimate + NADP(+) = 3-dehydroshikimate + NADPH + H(+) [RHEA:17737]
  Function: Involved in the biosynthesis of the chorismate, which leads to the biosynthesis of aromatic amino acids. Catalyzes the reversible NADPH linked reduction of 3-dehydroshikimate (DHSA) to yield shikimate (SA).
  Evidence for the pathway: by sequence model
Step 5 of 7: Shikimate kinase, gene aroK (Cbei_4571), UniProt A6M250, EC 2.7.1.71
  shikimate + ATP = 3-phosphoshikimate + ADP + H(+) [RHEA:13121]
  Cofactors: Mg(2+)
  Location: Cytoplasm
  Function: Catalyzes the specific phosphorylation of the 3-hydroxyl group of shikimic acid using ATP as a cosubstrate.
  Evidence for the pathway: by sequence model
Step 6 of 7: 3-phosphoshikimate 1-carboxyvinyltransferase, gene aroA (Cbei_4575), UniProt A6M254, EC 2.5.1.19
  3-phosphoshikimate + phosphoenolpyruvate => 5-O-(1-carboxyvinyl)-3-phosphoshikimate + phosphate [RHEA:21256]
  Location: Cytoplasm
  Function: Catalyzes the transfer of the enolpyruvyl moiety of phosphoenolpyruvate (PEP) to the 5-hydroxyl of shikimate-3-phosphate (S3P) to produce enolpyruvyl shikimate-3-phosphate and inorganic phosphate.
  Evidence for the pathway: by sequence model
